MNXR168846: reaction in the MetaNetX namespace

Reaction: reduced [NADPH--hemoprotein reductase] + testosterone + O2 = oxidized [NADPH--hemoprotein reductase] + 16beta,17beta-dihydroxyandrost-4-en-3-one + H2O
Not balanced or not checked.
Compounds:
- reduced [NADPH--hemoprotein reductase] (MNXM1090405; rheaG:11964)
- testosterone (MNXM1363892; chebi:17347), C19H28O2, charge 0, SMILES C[C@]12CC[C@H]3[C@@H](CCC4=CC(=O)CC[C@@]43C)[C@@H]1CC[C@@H]2O
- O2 (MNXM735438; chebi:15379), O2, charge 0, SMILES O=O
- oxidized [NADPH--hemoprotein reductase] (MNXM1090406; rheaG:11965)
- 16beta,17beta-dihydroxyandrost-4-en-3-one (MNXM734376; chebi:83027), C19H28O3, charge 0, SMILES C[C@]12CC[C@H]3[C@@H](CCC4=CC(=O)CC[C@@]43C)[C@@H]1C[C@H](O)[C@@H]2O
- H2O (WATER; mnx:WATER), H2O, charge 0, SMILES [H]O[H]

The same reaction in each source database:
- Rhea 46304: testosterone + reduced [NADPH--hemoprotein reductase] + O2 = 16beta,17beta-dihydroxyandrost-4-en-3-one + oxidized [NADPH--hemoprotein reductase] + H2O + H(+)
